Candidate Homo sapiens genes, from OCR of the figure and alias matching: E2F4, E2F5, E2F3, E2F2, TP53, E2F6, E2F8, CEND1, E2F7, E2F1

Caption: Cend1 induces the p53-Cyclin D1-pRb signaling pathway resulting in cell cycle arrest at the G1/G0 phase of the cell cycle. Cend1 triggers p53 and its downstream effector p21, leading to pRb hypophosphorylation and withdrawal from the cell cycle at the G1/G0 transition, while interfering with Cyclin D1 signaling.
Paper: Cend1, a Story with Many Tales: From Regulation of Cell Cycle Progression/Exit of Neural Stem Cells to Brain Structure and Function. Maria Gaitanou, et al. Stem Cells Int. 2019;2019:2054783. PMC6525816, F2
Pathway figure: Cend1 induces the p53-Cyclin D1-pRb signaling pathway resulting in cell cycle arrest at the G1/G0 phase of the cell cycle
